Caption: Curcumin elevates the enzymes FASD2 and Elov2 in both liver and brain tissues and increases DHA levels in these tissues when fed in combination with ALA. In cultured liver cells, curcumin + DPA increases DHA production, an action which is prevented by inhibiting the FASD2 enzyme. Thus we propose that curcumin enhances DHA synthesis by increasing levels of DHA processing enzymes in the liver and brain, though we cannot say for sure whether the increased DHA content in the brain is a product of elevated DHA synthesis in the brain tissue or whether DHA produced in the liver is transported to the brain. FADS2: delta 6 desaturase, Elov2: elongase, ALA: α-linolenic acid DPA: Docosapentaenoic acid, DHA: Docosahexaenoic acid.
Paper: Curcumin boosts DHA in the brain: implications for the prevention of anxiety disorders. Aiguo Wu, et al. Biochim Biophys Acta. ;1852(5):951-961. PMC4754352, F8
Pathway figure: Curcumin boosts DHA in the brain: implications for the prevention of anxiety disorders
